Organism: Paramagnetospirillum magneticum (strain ATCC 700264 / AMB-1) (Magnetospirillum magneticum)

Sub-pathway: glycine from L-serine
Step 1 of 1: Serine hydroxymethyltransferase, gene glyA (amb2339), UniProt Q2W4T2, EC 2.1.2.1
  (6R)-5,10-methylene-5,6,7,8-tetrahydrofolate + glycine + H2O = (6S)-5,6,7,8-tetrahydrofolate + L-serine [RHEA:15481]
  Cofactors: pyridoxal 5'-phosphate
  Location: Cytoplasm
  Evidence for the pathway: by sequence model

Pathway: glycine biosynthesis (amino-acid biosynthesis) in Paramagnetospirillum magneticum (strain ATCC 700264 / AMB-1) (Magnetospirillum magneticum).
